ACSS1: pathway-derived functional interactions
Reactome functional interaction network. Organism: Homo sapiens.

- ACSS1 is acted on by [activation] SIRT3.